Malonyl-CoA biosynthesis in Brucella abortus (strain 2308)

Class: Lipid metabolism

Sub-pathway: malonyl-CoA from acetyl-CoA
Step 1 of 1: Acetyl-coenzyme A carboxylase carboxyl transferase subunit beta, gene accD (BAB1_2109), UniProt Q2YQW8, EC 2.1.3.15
  N(6)-carboxybiotinyl-L-lysyl-[protein] + acetyl-CoA = N(6)-biotinyl-L-lysyl-[protein] + malonyl-CoA [RHEA:54728]
  Location: Cytoplasm
  Function: Component of the acetyl coenzyme A carboxylase (ACC) complex. Biotin carboxylase (BC) catalyzes the carboxylation of biotin on its carrier protein (BCCP) and then the CO(2) group is transferred by the transcarboxylase to acetyl-CoA to form malonyl-CoA.
  Evidence for the pathway: by sequence model
